TACO1: pathway-derived functional interactions
Reactome functional interaction network. Organism: Homo sapiens.

- TACO1 is functionally linked, without direction, to [same complex] PET100, PET117, PNKD.
- TACO1 is functionally linked, without direction, to [same reaction] CMC1, COA1, COA3, COX14, COX4I1, COX4I2, COX5A, COX6C, MT-CO1, SMIM20, SURF1, TIMM21, TMEM223.